Relations of Homo sapiens SLC6A14 in HumanCyc, through Pathway Commons
Pathway Commons derived these pairs by rule from the database's reactions. Any PMIDs belong to those reactions, and may not test the pair.

SLC6A14 controls transport of the chemical L-alanine zwitterion [PMID 10446133, 18599538]; L-glutamine zwitterion; L-leucine zwitterion [PMID 10446133, 18599538]; L-proline zwitterion; L-serine zwitterion [PMID 10446133, 18599538]; glycine zwitterion [PMID 10446133, 18599538].